HR (HR lysine demethylase and nuclear receptor corepressor)
Homo sapiens, OmniPath curated transcription factor targets

Targets, with the resources that list them (1):
- OLR1 (oxidized low density lipoprotein receptor 1): CollecTRI, TRRUST; PMID 20881612
